MNXR122285: acyl-lipid omega-3 desaturase (cytochrome b5)

Reaction: 1-hexadecanoyl-2-(9Z,12Z-octadecadienoyl)-sn-glycero-3-phosphocholine + 2 a reduced b-type cytochrome + O2 = 1-hexadecanoyl-2-(9Z,12Z,15Z-octadecatrienoyl)-sn-glycero-3-phosphocholine + 2 an oxidized b-type cytochrome + 2 H2O
Not balanced or not checked.
Compounds:
- 1-hexadecanoyl-2-(9Z,12Z-octadecadienoyl)-sn-glycero-3-phosphocholine (MNXM1107143; chebi:73002), C42H80NO8P, charge 0, SMILES CCCCC/C=C\C/C=C\CCCCCCCC(=O)O[C@H](COC(=O)CCCCCCCCCCCCCCC)COP(=O)([O-])OCC[N+](C)(C)C
- a reduced b-type cytochrome (MNXM726611; metacycM:Cytochromes-B-Reduced), C34H30FeN4O4*, charge -2, SMILES [*][Fe-2]123N4C5=CC6=[N+]1C(=CC1=C(C=C)C(C)=C(C=C7C(C)=C(CCC(=O)[O-])C(=[N+]72)C=C4C(CCC(=O)[O-])=C5C)N13)C(C)=C6C=C
- O2 (MNXM735438; chebi:15379), O2, charge 0, SMILES O=O
- 1-hexadecanoyl-2-(9Z,12Z,15Z-octadecatrienoyl)-sn-glycero-3-phosphocholine (MNXM13870; chebi:84789), C42H78NO8P, charge 0, SMILES CC/C=C\C/C=C\C/C=C\CCCCCCCC(=O)O[C@H](COC(=O)CCCCCCCCCCCCCCC)COP(=O)([O-])OCC[N+](C)(C)C
- an oxidized b-type cytochrome (MNXM726594; metacycM:Cytochromes-B-Oxidized), C34H30FeN4O4*, charge -1, SMILES [*][Fe-]123N4C5=CC6=[N+]1C(=CC1=C(C=C)C(C)=C(C=C7C(C)=C(CCC(=O)[O-])C(=[N+]72)C=C4C(CCC(=O)[O-])=C5C)N13)C(C)=C6C=C
- H2O (WATER; mnx:WATER), H2O, charge 0, SMILES [H]O[H]
EC numbers: 1.14.19.25 (acyl-lipid omega-3 desaturase (cytochrome b5))

The same reaction in each source database:
- MetaCyc RXN-8361: 1-palmitoyl-2-linoleoyl-phosphatidylcholine + dioxygen + 2 a ferrocytochrome b5 + 2 H+ => 1-palmitoyl-2-alpha-linolenoyl-phosphatidylcholine + 2 H2O + 2 a ferricytochrome b5
